Permethrin
Chrysemys picta, Comparative Toxicogenomics Database, MeSH D026023

Interactions in context:
- Permethrin binds to and results in increased activity of ESR1 protein (PMID 33049310)
